Organism: Rhodopseudomonas palustris (strain HaA2)

Member: Elongation factor P, gene efp (RPB_2956), UniProt Q2IVV2
  Location: Cytoplasm
  Function: Involved in peptide bond synthesis. Stimulates efficient translation and peptide-bond synthesis on native or reconstituted 70S ribosomes in vitro. Probably functions indirectly by altering the affinity of the ribosome for aminoacyl-tRNA, thus increasing their reactivity as acceptors for peptidyl transferase.
  Evidence for the pathway: by sequence model

Pathway: polypeptide chain elongation (protein biosynthesis) in Rhodopseudomonas palustris (strain HaA2).
